Pathway figure: Cytochrome P450 epoxygenase expression in tumor cell compartments and their potential role in cell–cell communication in the tumor stroma
Paper: Cytochrome P450-derived eicosanoids: the neglected pathway in cancer. Dipak Panigrahy, et al. Cancer Metastasis Rev. 2010 Dec;29(4):723-735. PMC2962793, F2
Text mining of the figure suggests these Homo sapiens genes: CYP2J2, CYP2C8, CYP2C9, FGF2

Caption: Cytochrome P450 epoxygenase expression in tumor cell compartments and their potential role in cell–cell communication in the tumor stroma. Note that both tumor cells and endothelial cell can produce EETs (blue circles), establishing an autocatalytic loop. EETs may act in an autocrine or paracrine fashion
